Relations of Homo sapiens RTBDN in Comparative Toxicogenomics Database, through Pathway Commons
Pathway Commons computed the links between genes from records about chemicals. Many just mean that two genes share a chemical or a treatment in the cited papers.

RTBDN is affected by CGP 52608 [PMID 28238834]; Resveratrol [PMID 23557933]; benzo[a]pyrene [PMID 27901495]; ethylparaben [PMID 37690743]; silicon dioxide [PMID 34973136]; valproic acid [PMID 23179753].
RTBDN is in a complex with RORA.